One subsystem of Imam2011_RhodobacterSphaeroides_MetabolicNetwork (BioModels MODEL1106220000), a genome-scale metabolic model of Cereibacter sphaeroides: 10 reactions and 8 genes.

1. GTP cyclohydrolase II / 3,4-dihydroxy-2-butanone 4-phosphate synthase
   D-Ribulose5-phosphate -> 3,4-Dihydroxy-2-butanone4-phosphate + Formate  (cytosol)
   Genes: RSP_0846 or RSP_0757

2. 6,7-dimethyl-8-ribityllumazine synthase
   5-Amino-6-(1-D-ribitylamino)uracil + 3,4-Dihydroxy-2-butanone4-phosphate -> 6,7-Dimethyl-8-(1-D-ribityl)lumazine + 2 H2O + Orthophosphate + H  (cytosol)
   Genes: RSP_0756

3. riboflavin synthase
   2 6,7-Dimethyl-8-(1-D-ribityl)lumazine -> Riboflavin + 5-Amino-6-(1-D-ribitylamino)uracil  (cytosol)
   Genes: RSP_0758

4. FMN adenylyltransferase / riboflavin kinase
   ATP + Riboflavin <-> ADP + FMN + H  (cytosol)
   Genes: RSP_2304

5. FMN adenylyltransferase / riboflavin kinase
   ATP + FMN + H <-> Diphosphate + FAD  (cytosol)
   Genes: RSP_2304

6. GTP cyclohydrolase II / 3,4-dihydroxy-2-butanone 4-phosphate synthase
   GTP + 3 H2O -> Formate + 2,5-Diamino-6-(5'-phosphoribosylamino)-4-pyrimidineone + Diphosphate + H  (cytosol)
   Genes: RSP_0846 or RSP_0757

7. diaminohydroxyphosphoribosylaminopyrimidine deaminase / 5-amino-6-(5-phosphoribosylamino)uracil reductase
   2,5-Diamino-6-(5'-phosphoribosylamino)-4-pyrimidineone + H2O -> 5-Amino-6-(5'-phosphoribosylamino)uracil + NH3  (cytosol)
   Genes: RSP_0393

8. diaminohydroxyphosphoribosylaminopyrimidine deaminase / 5-amino-6-(5-phosphoribosylamino)uracil reductase
   5-Amino-6-(5'-phosphoribitylamino)uracil + NADP <-> 5-Amino-6-(5'-phosphoribosylamino)uracil + NADPH + H  (cytosol)
   Genes: RSP_0393

9. nicotinate-nucleotide--dimethylbenzimidazole phosphoribosyltransferase
   NicotinateD-ribonucleotide + Dimethylbenzimidazole <-> Nicotinate + N1-(5-Phospho-alpha-D-ribosyl)-5,6-dimethylbenzimidazole + H  (cytosol)
   Genes: RSP_2428

10. RXN1288
   5-Amino-6-(5'-phosphoribitylamino)uracil + H2O -> 5-Amino-6-(1-D-ribitylamino)uracil + Orthophosphate  (cytosol)
   Genes: ?

Subsystem: Riboflavin metabolism